Candidate Homo sapiens genes, from OCR of the figure and alias matching: EGF, ID2, TRAF2, EGFR, CCND1

Caption: Schematic diagram showing PR/RANKL pathway and downstream RANK-mediated signaling in mammary epithelial cells. a Natural or synthetic progesterone binds to its receptor in PR-positive breast luminal cell, leading to an increase in RANKL protein levels mainly through stabilization of its mRNA. Then, RANKL binds to its cognate receptor RANK expressed on the surface of the neighboring PR-negative breast luminal cell, activating downstream signaling pathways that promote cell proliferation. Basal cells (MECs and MaSCs, drawn in green at the bottom of the figure) constitutively express RANK on their surface, but they lack PR. RANKL produced by PR-positive breast luminal cells further up-regulates RANK expression on MECs and MaSCs surface, and activates RANK-downstream signaling pathways promoting cell proliferation, expansion and survival. b RANK-IKK-α-NF-kB-cyclin D1 pathway (1), and RANK-Id2-p21 pathway (2) represent the two main signaling pathways activated by RANK in mammary epithelial cells. IKK-α catalyzes phosphorylation, ubiquitination and proteasome degradation of IkBα, leading to its dissociation from NF-kB, which then migrates to the nucleus and induces cyclin D1 transcription. On the other hand, Id2 translocates into the nucleus and reduces expression of the cell cycle inhibitor p21. Altogether, these molecular events result in increased proliferation and survival of mammary epithelial cells. RANK-c is a RANK isoform derived from alternative splicing of RANK gene, which has been identified in breast cancer cell lines and breast tumors. It acts as a dominant negative regulator of RANK-dependent NF-kB activation, inhibiting the NF-kB-mediated cell survival effect and correlating with lower cell motility and proliferative index. RANK-c may exert its function through the intracellular interaction with other key molecules, such as TRAF2 and EGFR. Notably, RANK-c has also been shown to act as a negative regulator of EGFR signaling, inhibiting EGFR phosphorylation after EGF ligand stimulation. Abbreviations: EGF, Epidermal growth factor; EGFR, Epidermal growth factor receptor; Id2, inhibitor of DNA binding protein 2; IkBα, inhibitor of kappa Bα; IKK-α, inhibitor-kB kinase-α; LECs, luminal epithelial cells; MaSCs, mammary stem cells; MECs, myoepithelial cells; NF-kB, nuclear factor-kB; Pg, natural or synthetic progesterone; PR, progesterone receptor; RANK, receptor activator of NF-kB; RANKL, receptor activator of NF-kB-ligand; TRAF2, TNF receptor-associated factor-2
Paper: RANKL/RANK/OPG system beyond bone remodeling: involvement in breast cancer and clinical perspectives. Marco Infante, et al. J Exp Clin Cancer Res. 2019;38:12. PMC6325760, Fig. 1
Pathway figure: Schematic diagram showing PR/RANKL pathway and downstream RANK-mediated signaling in mammary epithelial cells
